polA->ytaG operon
Bacillus subtilis 168, SubtiWiki

Genes in order:
1. polA (BSU_29090): DNA polymerase I
2. mutM (BSU_29080): formamidopyrimidine-DNA glycosidase
3. ytaF (BSU_29070): sporulation protein
4. ytaG (BSU_29060)

Sigma factor: sigE
